Ligand: donecopride
Type: synthetic organic

Targets:
1. 5-HT4 receptor (agonist, partial agonist; pKi 8.2; guinea pig; PMID 25157130)
2. acetylcholinesterase (Yt blood group) [ACHE] (inhibitor, inhibition; pIC50 7.8; human; PMID 25157130)